ZBP1: innate immunity interactions
Curated in InnateDB. Organism: Homo sapiens.

Complex of 10 interactors (physical association). anti tag coimmunoprecipitation, epithelial cell, embryonic kidney cell line, PMID 21903422
RIPK1 interacts with ZBP1 (physical association). anti tag coimmunoprecipitation, kidney cell line, PMID 18941233; anti tag coimmunoprecipitation, kidney cell line, PMID 19590578
RIPK3 interacts with ZBP1 (physical association). anti tag coimmunoprecipitation, kidney cell line, PMID 19590578
ZBP1 interacts with Ripk1 (physical association). anti tag coimmunoprecipitation, kidney cell line, PMID 18941233
ZBP1 interacts with Ripk3 (physical association). anti tag coimmunoprecipitation, kidney cell line, PMID 18941233